serine/threonine-protein kinase ATR
KEGG ortholog K06640
Symbol: ATR
EC: 2.7.11.1

## Pathways
* Homologous recombination (map03440)
* Fanconi anemia pathway (map03460)
* Cell cycle (map04110)
* p53 signaling pathway (map04115)
* Apoptosis - fly (map04214)
* Cellular senescence (map04218)
* Human papillomavirus infection (map05165)
* Human T-cell leukemia virus 1 infection (map05166)
* Human immunodeficiency virus 1 infection (map05170)

## Diseases
* Seckel syndrome (H00992)
* Familial cutaneous telangiectasia and cancer syndrome (H02576)

## Functional classification
* KEGG Orthology (KO) > Brite Hierarchies > Protein families: metabolism > Protein kinases
* KEGG Orthology (KO) > Brite Hierarchies > Protein families: genetic information processing > DNA repair and recombination proteins
* Enzymes > 2. Transferases > 2.7  Transferring phosphorus-containing groups > 2.7.11  Protein-serine/threonine kinases > 2.7.11.1  non-specific serine/threonine protein kinase
* Protein kinases > Serine/threonine kinases: Other > PIKK family [OT]
* DNA repair and recombination proteins > Eukaryotic type > Check point factors > Other check point factors

## Genes in model organisms
* Homo sapiens (human): ATR
* Mus musculus (house mouse): Atr
* Drosophila melanogaster (fruit fly): mei-41
* Arabidopsis thaliana (thale cress): ATR
* Rattus norvegicus (rat): Atr
* Danio rerio (zebrafish): atr
* Schizosaccharomyces pombe (fission yeast): rad3
* Oryza sativa japonica (Japanese rice): P0548E04.6

## References
* Mannino JL et al. Evidence for alternate splicing within the mRNA transcript encoding the DNA damage response kinase ATR. Gene 272:35-43 (2001) doi:10.1016/S0378-1119(01)00543-1
* Hall-Jackson CA et al. ATR is a caffeine-sensitive, DNA-activated protein kinase with a substrate specificity distinct from DNA-PK. Oncogene 18:6707-13 (1999) doi:10.1038/sj.onc.1203077
